Pathway figure: Impacts of cardiometabolic diseases and pharmacologic interventions on NAD+ homeostasis
Paper: Harnessing NAD+ Metabolism as Therapy for Cardiometabolic Diseases. Akash Chakraborty, et al. Curr Heart Fail Rep. ;19(4):157-169. PMC9339518, F2

Caption: Cardiometabolic diseases are associated with NAD+ depletion. These stresses differentially impact NAD+ salvage pathway, which is the dominant synthesis pathway in the hearts. Failing hearts and diabetes promote NAD+ redox imbalance (low NAD+/NADH ratio), while failing hearts are also associated with lowered NAMPT expression. Failing hearts have up-regulated Nmrk2 expression, whose role in the pathogenesis is obscure. Pharmacologic agents to enhance NAD+synthesis or to inhibit consumption increase cellular NAD+ levels. Boosting NAD+ levels via precursors such as NR and NMN, or NAMPT activation improves cardiac outcomes. Alternatively, inhibitions of PARPs (by INO1001, ABT-888) and CD38 (by 78c) demonstrate therapeutic effects.
